Type: synthetic organic

Targets:
D3 receptor [DRD3] (antagonist; pKi 5.9-6.2; human; PMID 1354163, 7473180)
D3 receptor [Drd3] (antagonist; pKi 6.0; rat; PMID 1975644)

Ligand: (+)-AJ76